Possible Homo sapiens genes, matched automatically to the figure's text: PROC, MAX, FLNA, JUND, TNF, ELK1, TRADD, 100187907, MCC, FAS, DAXX, MEF2C, CD14, TAB2, ECSIT, NLK, EGF, TRA, SMAD3, SMAD4, CYC1, SKP2, MDM2, INS, PTEN, BNIP3, PRMT1, ATM, CDK2, STAT3, KLF2

Caption: Effects of high-temperature stored soybean meal on MAPK and FOXO signaling pathways in broiler jejunum tissue. Red indicates increased expression, yellow indicates decreased expression, and green indicates detected background protein
Paper: High-temperature stored soybean meal alters intestinal chyme composition and disrupts intestinal redox balance by increasing jejunal MAPK14 protein expression in broilers. Peng Wang, et al. Poult Sci. 2025 Sep;104(9). PMC12210305, F6
Pathway figure: High-temperature stored soybean meal on MAPK and FOXO signaling pathways in broiler jejunum tissue
